DCAF16: pathway-derived functional interactions
Reactome functional interaction network. Organism: Homo sapiens.

- DCAF16 is acted on by [catalysis] COPS2, COPS3, COPS4, COPS5, COPS6, COPS7A, COPS7B, COPS8, GPS1.
- DCAF16 is acted on by [expression control] BRCA1.
- DCAF16 is functionally linked, without direction, to [same complex, shared input] CAND1, CCDC22, COMMD1, NEDD8, UBE2M.
- DCAF16 is functionally linked, without direction, to [same complex] CUL4A, CUL4B, DDB1, RBX1.